NPAS2 (neuronal PAS domain protein 2)
Signalling relations curated in SPIKE. Organism: Homo sapiens.

- Member of: NPAS2-ARNTL (complex)
- Downstream: NPAS2 activates (+) PER2 by transcription regulation [Yang 2008, PMID 19106159]
- Downstream: NPAS2 activates (+) PER1 by transcription regulation [Yang 2008, PMID 19106159]
- Interacts with: EP300 [PMID 14645221]; RARA [PMID 11439184]; RXRA [PMID 11439184]